# antibiotic-JI-20Ba:2-oxoglutarate aminotransferase
KEGG reaction R11298

[Equation]
6'-Oxo-G418 + L-Glutamate <=> Antibiotic JI-20Ba + 2-Oxoglutarate

[Compounds]
* L-Glutamate (C00025, C5H9NO4)
* 2-Oxoglutarate (C00026, C5H6O5)
* 6'-Oxo-G418 (C21268, C20H38N4O10)
* Antibiotic JI-20Ba (C21269, C20H41N5O9)

[Substrate-product pairs]
* L-Glutamate / 2-Oxoglutarate (RC00006)
* 6'-Oxo-G418 / Antibiotic JI-20Ba (RC03409)

[Pathways]
* Neomycin, kanamycin and gentamicin biosynthesis (map00524)
* Biosynthesis of secondary metabolites (map01110)

[Enzymes]
* (EC 2.6.1.-)

[Orthologs]
* JI-20A/JI-20Ba transaminase (genB1, gacK, K20596)
